Organism: Mus musculus (Mouse)

Sub-pathway: CTP from UDP
Step 2 of 2: CTP synthase 1, gene Ctps1, UniProt P70698, EC 6.3.4.2, 3.5.1.-
  UTP + L-glutamine + ATP + H2O => CTP + L-glutamate + ADP + phosphate + 2 H(+) [RHEA:26426]
  L-glutamine + H2O => L-glutamate + NH4(+) [RHEA:15889]
  UTP + NH4(+) + ATP => CTP + ADP + phosphate + 2 H(+) [RHEA:16597]
  L-asparaginyl-[protein] + H2O => L-aspartyl-[protein] + NH4(+) [RHEA:57416] PMID:39719712
  Regulation: GTP is an allosteric activator. In contrast to CTPS2, only weakly inhibited by CTP; CTP synthase activity at higher CTP concentrations is consistent with its critical role in expanding nucleotide pools in proliferating cells. Specifically inhibited by small compound R80.
  Location: Cytoplasm, cytosol. Nucleus. Chromosome
  Function: Cytidine triphosphate synthase involved in the de novo synthesis of CTP, a precursor of DNA, RNA and phospholipids (PubMed:38438357). Catalyzes the ATP-dependent amination of UTP to CTP with either L-glutamine or ammonia as a source of nitrogen (By similarity). CTPS1 CTP synthase activity plays a crucial role in the proliferation of activated lymphocytes and immunity; additional CTP being required to meet increased demand for DNA, RNA and lipid membrane biosynthesis in proliferating lymphocytes (PubMed:38438357). In addition to CTP synthase activity, also acts as a protein deamidase that catalyzes the side chain deamidation of specific asparagine residues of proteins to aspartate (PubMed:39719712). Acts as a negative regulator of innate immunity by mediating deamidation of 'Asn-85' of IRF3, preventing IRF3 from binding DNA (PubMed:39719712). Facilitates chromatin relaxation in response to DNA damage by mediating deamidation of 'Asn-76' and 'Asn-77' of histone H1, thereby promoting subsequent acetylation of histone H1 at 'Lys-75' (H1K75ac), increasing chromatin accessibility to facilitate the recruitment of DNA repair proteins (By similarity).
  Evidence for the pathway: experimental (PMID:38438357)
Step 2 of 2: CTP synthase 2, gene Ctps2, UniProt P70303, EC 6.3.4.2
  UTP + L-glutamine + ATP + H2O => CTP + L-glutamate + ADP + phosphate + 2 H(+) [RHEA:26426]
  L-glutamine + H2O => L-glutamate + NH4(+) [RHEA:15889]
  UTP + NH4(+) + ATP => CTP + ADP + phosphate + 2 H(+) [RHEA:16597]
  Regulation: GTP is an allosteric activator. Strongly inhibited by CTP as part of feedback inhibition loop.
  Location: Cytoplasm, cytosol. Nucleus
  Function: Cytidine triphosphate synthase involved in the de novo synthesis of CTP, a precursor of DNA, RNA and phospholipids. Catalyzes the ATP-dependent amination of UTP to CTP with either L-glutamine or ammonia as a source of nitrogen. Constitutes the rate-limiting enzyme in the synthesis of cytosine nucleotides.
  Evidence for the pathway: by similarity

Pathway: CTP biosynthesis via de novo pathway (pyrimidine metabolism) in Mus musculus (Mouse).
